neopentalenolactone D synthase
Rhea reaction RHEA:34639

Enzyme classification: EC 1.14.13.171, neopentalenolactone D synthase
Equation: 1-deoxy-11-oxopentalenate + NADPH + O2 + H(+) = neopentalenolactone D + NADP(+) + H2O
Left side:
- 1-deoxy-11-oxopentalenate: CHEBI:70780; formula C15H19O3, charge -1; SMILES C[C@@H]1C(=O)C[C@H]2C(C(=O)[O-])=C[C@@H]3CC(C)(C)C[C@]312
- NADPH [NADPH(4−)]: CHEBI:57783; formula C21H26N7O17P3, charge -4; SMILES NC(=O)C1=CN([C@@H]2O[C@H](COP(=O)([O-])OP(=O)([O-])OC[C@H]3O[C@@H](n4cnc5c(N)ncnc54)[C@H](OP(=O)([O-])[O-])[C@@H]3O)[C@@H](O)[C@H]2O)C=CC1
- O2 [dioxygen]: CHEBI:15379; formula O2, charge 0; SMILES O=O
- H(+) [hydron]: CHEBI:15378; formula H, charge 1; SMILES [H+]
Right side:
- neopentalenolactone D [neopentalenolactone D(1−)]: CHEBI:70859; formula C15H19O4, charge -1; SMILES C[C@@H]1OC(=O)C[C@H]2C(C(=O)[O-])=C[C@@H]3CC(C)(C)C[C@]312
- NADP(+) [NADP(3−)]: CHEBI:58349; formula C21H25N7O17P3, charge -3; SMILES NC(=O)c1ccc[n+]([C@@H]2O[C@H](COP(=O)([O-])OP(=O)([O-])OC[C@H]3O[C@@H](n4cnc5c(N)ncnc54)[C@H](OP(=O)([O-])[O-])[C@@H]3O)[C@@H](O)[C@H]2O)c1
- H2O [water]: CHEBI:15377; formula H2O, charge 0; SMILES O
Reaction SMILES (left to right): [H][C@@]12CC(=O)[C@@H](C)[C@@]13CC(C)(C)C[C@@]3([H])/C=C\2C(=O)[O-].NC(=O)C1=CN([C@@H]2O[C@H](COP(=O)([O-])OP(=O)([O-])OC[C@H]3O[C@@H](N4C=NC5=C4N=CN=C5N)[C@H](OP(=O)([O-])[O-])[C@@H]3O)[C@@H](O)[C@H]2O)C=CC1.O=O.[H+]>>[H][C@@]12CC(=O)O[C@@H](C)[C@@]13CC(C)(C)C[C@@]3([H])/C=C\2C(=O)[O-].NC(=O)C1=CC=C[N+]([C@@H]2O[C@H](COP(=O)([O-])OP(=O)([O-])OC[C@H]3O[C@@H](N4C=NC5=C4N=CN=C5N)[C@H](OP(=O)([O-])[O-])[C@@H]3O)[C@@H](O)[C@H]2O)=C1.[H]O[H]
Status: approved, chemically balanced.
Cross-references: MetaCyc RXN-12661; KEGG R10155

Enzymes curated in Swiss-Prot (1 proteins, 1 organisms):
- Streptomyces avermitilis (strain ATCC 31267 / DSM 46492 / JCM 5070 / NBRC 14893 / NCIMB 12804 / NRRL 8165 / MA-4680): ptlE, Neopentalenolactone D synthase (Q82IY8; experimental; PMID:21250661)

Literature: PMID:21250661
